Probing predilection to Crohn's disease and Crohn's disease flares: A crowd-sourced bioinformatics approach
Probing predilection to Crohn's disease and Crohn's disease flares: A crowd-sourced bioinformatics approach. Jihad Aljabban, et al. J Pathol Inform. 2022;13:100094. PMC9576970, F3

Ingenuity pathway analysis of SREBF2 signaling in our analysis of inactive Crohn's disease. Genes are implicated in several disease potential disease processes including innate immune response, immune cell recruitment, and cellular transport. Legend illustrates relationship between genes. See legend for identification of shapes.

Text mining of the figure suggests these Homo sapiens genes: CXCL11, SREBF2, NPC1L1, SP1, CXCL8, CXCL1, ABCG5
Text mining of the figure suggests these Mus musculus genes: Cxcl11, Srebf2, Npc1l1, Sp1, Cxcl1, Abcg5
